elovl2 (ZFIN:ZDB-GENE-060421-5612)
GO-CAM causal activity model. Organism: Danio rerio.

Annotated activities:
- elovl2 acts causally upstream of or within very long-chain fatty acid biosynthetic process [direct assay: PMID 19615462]